Dibenzothiophene degradation in Rhodococcus erythropolis (Arthrobacter picolinophilus)

Class: Sulfur metabolism

Member: Dibenzothiophene-sulfone monooxygenase, gene dszA, UniProt Q0ZIH7, EC 1.14.14.22
  dibenzothiophene 5,5-dioxide + FMNH2 + NADH + O2 = 2'-hydroxybiphenyl-2-sulfinate + FMN + NAD(+) + H2O + H(+) [RHEA:12312] PMID:16810451
  Location: Cytoplasm
  Function: Catalyzes the second step of the '4S' desulfurization pathway that removes covalently bound sulfur from dibenzothiophene (DBT) without breaking carbon-carbon bonds. Metabolizes DBT-sulfone (DBTO2 or DBT 5,5-dioxide) to 2-(2'-hydroxyphenyl)benzene sulphinate (HBPS).
  Evidence for the pathway: experimental (PMID:16810451)
Member: 2'-hydroxybiphenyl-2-sulfinate desulfinase, gene dszB, UniProt P0DW79, EC 3.13.1.3
  2'-hydroxybiphenyl-2-sulfinate + H2O = biphenyl-2-ol + sulfite + H(+) [RHEA:12945] PMID:16810451
  Location: Cytoplasm
  Evidence for the pathway: experimental (PMID:16810451)
Member: Dibenzothiophene monooxygenase, gene dszC, UniProt A0A0C6DRW4, EC 1.14.14.21
  dibenzothiophene + 2 FMNH2 + 2 O2 = dibenzothiophene 5,5-dioxide + 2 FMN + 2 H2O + 2 H(+) [RHEA:49072]
  dibenzothiophene + FMNH2 + O2 = dibenzothiophene 5-oxide + FMN + H2O + H(+) [RHEA:49076]
  dibenzothiophene 5-oxide + FMNH2 + O2 = dibenzothiophene 5,5-dioxide + FMN + H2O + H(+) [RHEA:49080]
  Regulation: DBT degradation completely inhibited by Cu(2+), Mn(2+), p-chloromercuribenzoic acid, 2,2-bipyridyl, 1,10-phenanthroline, and strongly inhibited by Zn(2+), 5,5'- Dithiobis(2-nitrobenzoic acid) and 8-quinolinol.
  Location: Cytoplasm
  Evidence for the pathway: curator inference (PMID:25627402)
Member: Dibenzothiophene monooxygenase, gene dszC, UniProt Q0ZIH5, EC 1.14.14.21
  dibenzothiophene + 2 FMNH2 + 2 O2 = dibenzothiophene 5,5-dioxide + 2 FMN + 2 H2O + 2 H(+) [RHEA:49072] PMID:24975806
  dibenzothiophene + FMNH2 + O2 = dibenzothiophene 5-oxide + FMN + H2O + H(+) [RHEA:49076] PMID:24975806
  dibenzothiophene 5-oxide + FMNH2 + O2 = dibenzothiophene 5,5-dioxide + FMN + H2O + H(+) [RHEA:49080] PMID:24975806
  Location: Cytoplasm
  Evidence for the pathway: experimental (PMID:16810451)
Member: NADH:FMN oxidoreductase, gene dszD, UniProt P0DW80, EC 1.5.1.42
  FMNH2 + NAD(+) = FMN + NADH + 2 H(+) [RHEA:21620]
  Location: Cytoplasm
  Evidence for the pathway: experimental (PMID:16810451)
